Nucleoli;Nucleoli fibrillar center
Organism: Homo sapiens
Source: HPA subcellular, main location

Members (3):
1. B3GNTL1, DMXL1, METTL5